Sulfur uptake and sulfur amino acid biosynthesis pathway proposed for C
The regulation of the sulfur amino acid biosynthetic pathway in Cryptococcus neoformans: the relationship of Cys3, Calcineurin, and Gpp2 phosphatases. Amanda Teixeira de Melo, et al. Sci Rep. 2019;9:11923. PMC6695392, F1

Sulfur uptake and sulfur amino acid biosynthesis pathway proposed for C. neoformans. Based on S. cerevisiae and N. crassa pathways.
